MNXR135538: acyl-CoA:malonyl-CoA C-acyltransferase (decarboxylating, oxoacyl- and enoyl-reducing, thioester-hydrolysing)

Reaction: S-adenosyl-L-homocysteine + 8 CO2 + dihydromonacolin L + 11 NADP(+) + 9 CoA + 6 H2O = acetyl-CoA + 8 malonyl-CoA + S-adenosyl-L-methionine + 18 H(+) + 11 NADPH
Mass and charge balanced.
Compounds:
- S-adenosyl-L-homocysteine (MNXM1102167; chebi:57856), C14H20N6O5S, charge 0, SMILES NC1=NC=NC2=C1N=CN2[C@@H]1O[C@H](CSCC[C@H]([NH3+])C(=O)[O-])[C@@H](O)[C@H]1O
- CO2 (MNXM13; chebi:16526), CO2, charge 0, SMILES O=C=O
- dihydromonacolin L (MNXM3587; chebi:14158), C19H30O3, charge 0, SMILES C[C@@H]1CC[C@@H]2[C@@H](CC[C@@H]3C[C@@H](O)CC(=O)O3)[C@@H](C)C=C[C@H]2C1
- NADP(+) (MNXM5; chebi:58349), C21H25N7O17P3, charge -3, SMILES NC(=O)C1=CC=C[N+]([C@@H]2O[C@H](COP(=O)([O-])OP(=O)([O-])OC[C@H]3O[C@@H](N4C=NC5=C4N=CN=C5N)[C@H](OP(=O)([O-])[O-])[C@@H]3O)[C@@H](O)[C@H]2O)=C1
- CoA (MNXM727276; chebi:57287), C21H32N7O16P3S, charge -4, SMILES CC(C)(COP(=O)([O-])OP(=O)([O-])OC[C@H]1O[C@@H](N2C=NC3=C2N=CN=C3N)[C@H](O)[C@@H]1OP(=O)([O-])[O-])[C@@H](O)C(=O)NCCC(=O)NCCS
- H2O (WATER; mnx:WATER), H2O, charge 0, SMILES [H]O[H]
- acetyl-CoA (MNXM1104266; chebi:57288), C23H34N7O17P3S, charge -4, SMILES CC(=O)SCCNC(=O)CCNC(=O)[C@H](O)C(C)(C)COP(=O)([O-])OP(=O)([O-])OC[C@H]1O[C@@H](N2C=NC3=C2N=CN=C3N)[C@H](O)[C@@H]1OP(=O)([O-])[O-]
- malonyl-CoA (MNXM1106093; chebi:57384), C24H33N7O19P3S, charge -5, SMILES CC(C)(COP(=O)([O-])OP(=O)([O-])OC[C@H]1O[C@@H](N2C=NC3=C2N=CN=C3N)[C@H](O)[C@@H]1OP(=O)([O-])[O-])[C@@H](O)C(=O)NCCC(=O)NCCSC(=O)CC(=O)[O-]
- S-adenosyl-L-methionine (MNXM1363767; chebi:59789), C15H23N6O5S, charge 1, SMILES C[S+](CC[C@H]([NH3+])C(=O)[O-])C[C@H]1O[C@@H](N2C=NC3=C2N=CN=C3N)[C@H](O)[C@@H]1O
- H(+) (MNXM1; mnx:PROTON), H, charge 1, SMILES [H+]
- NADPH (MNXM738702; chebi:57783), C21H26N7O17P3, charge -4, SMILES NC(=O)C1=CN([C@@H]2O[C@H](COP(=O)([O-])OP(=O)([O-])OC[C@H]3O[C@@H](N4C=NC5=C4N=CN=C5N)[C@H](OP(=O)([O-])[O-])[C@@H]3O)[C@@H](O)[C@H]2O)C=CC1
EC numbers: 2.3.1.161 (lovastatin nonaketide synthase)

The same reaction in each source database:
- ModelSEED rxn07217 (acyl-CoA:malonyl-CoA C-acyltransferase (decarboxylating, oxoacyl- and enoyl-reducing, thioester-hydrolysing); R07251; lovastatin nonaketide synthase): 11 NADPH + S-Adenosyl-L-methionine + Acetyl-CoA + 18 H+ + 8 Malonyl-CoA = 6 H2O + 11 NADP + 9 CoA + 8 CO2 + S-Adenosyl-homocysteine + Dihydromonacolin L
